Eicosanoic Acids
Rattus norvegicus, Comparative Toxicogenomics Database, MeSH D004537

Effects on cell and tissue processes:
- [Genistein affects fatty acid metabolic process] which results in decreased abundance of Eicosanoic Acids, in Plasma (PMID 39954026)
